A KEGG ortholog group

Reactions catalysed:
S-Adenosyl-L-methionine + 8-Demethyl-8-(2,3-di-O-methyl-alpha-L-rhamnosyl)tetracenomycin C <=> S-Adenosyl-L-homocysteine + 8-Demethyl-8-(2,3,4-tri-O-methyl-alpha-L-rhamnosyl)tetracenomycin C (R10958)

Pathways:
Biosynthesis of type II polyketide products (map01057)
Metabolic pathways (map01100)
Biosynthesis of secondary metabolites (map01110)

Modules:
Elloramycin biosynthesis, 8-demethyltetracenomycin C => elloramycin A (M00784)

Functional classification:
KEGG Orthology (KO) > Brite Hierarchies > Protein families: metabolism > Polyketide biosynthesis proteins
Enzymes > 2. Transferases > 2.1  Transferring one-carbon groups > 2.1.1  Methyltransferases > 2.1.1.307  this ortholog
Polyketide biosynthesis proteins > Polyketide tailoring proteins > Methylase

This ortholog is 8-demethyl-8-(2,3-dimethoxy-alpha-L-rhamnosyl)tetracenomycin-C 4'-O-methyltransferase.
KEGG ortholog K19569
Symbol: elmMIII
EC: 2.1.1.307

References:
Patallo EP et al. Deoxysugar methylation during biosynthesis of the antitumor polyketide elloramycin by Streptomyces olivaceus. Characterization of three methyltransferase genes. J Biol Chem 276:18765-74 (2001) doi:10.1074/jbc.M101225200
